Reaction: Phosphate + 5-Fluorouridine <-> D-Ribose 1-phosphate + 5-FU (SABIO-RK)

Homo sapiens: uridine phosphorylase (EC 2.4.2.3), UPP2 (O95045). Source: Differences in activities and substrate specificity of human and murine pyrimidine nucleoside phosphorylases: implications for chemotherapy with 5-fluoropyrimidines (PMID 8339277).
  - Phosphate + 5-Fluorouridine => 5-FU + D-Ribose 1-phosphate; tissue liver; rate law Michaelis-Menten; pH 8, 37 °C; Vmax/Km(5-Fluorouridine) 5.167e-07 l g^-1 s^-1, Km(5-Fluorouridine) 0.000213 ± 3.3e-05 M, Vmax 1.105e-10 ± 5.667e-12 mol s^-1 g^-1, concentration(5-Fluorouridine) 0.00018 to 0.003 M
Homo sapiens: uridine phosphorylase (EC 2.4.2.3), UPP1 (Q16831). Source: Differences in activities and substrate specificity of human and murine pyrimidine nucleoside phosphorylases: implications for chemotherapy with 5-fluoropyrimidines (PMID 8339277).
  - 5-Fluorouridine + Phosphate => 5-FU + D-Ribose 1-phosphate; tissue placenta; rate law Michaelis-Menten; pH 8, 37 °C; Vmax 1.9e-10 ± 1.083e-11 mol s^-1 g^-1, Km(5-Fluorouridine) 0.000155 ± 3.4e-05 M, concentration(5-Fluorouridine) 0.00018 to 0.0015 M, Vmax/Km(5-Fluorouridine) 1.267e-06 l g^-1 s^-1
Homo sapiens: thymidine phosphorylase (EC 2.4.2.4), TYMP (P19971). Source: Differences in activities and substrate specificity of human and murine pyrimidine nucleoside phosphorylases: implications for chemotherapy with 5-fluoropyrimidines (PMID 8339277).
  - 5-Fluorouridine + Phosphate => D-Ribose 1-phosphate + 5-FU; tissue liver; rate law Michaelis-Menten; pH 8, 37 °C; Vmax/Km(5-Fluorouridine) 2.483e-06 l g^-1 s^-1, Km(5-Fluorouridine) 0.001294 ± 6.7e-05 M, concentration(5-Fluorouridine) 0.00018 to 0.0015 M, Vmax 3.217e-09 ± 9.75e-11 mol s^-1 g^-1
  - 5-Fluorouridine + Phosphate => D-Ribose 1-phosphate + 5-FU; tissue placenta; rate law Michaelis-Menten; pH 8, 37 °C; Km(5-Fluorouridine) 0.001849 ± 0.000263 M, concentration(5-Fluorouridine) 0.00018 to 0.0015 M, Vmax/Km(5-Fluorouridine) 4.333e-07 l g^-1 s^-1, Vmax 8.033e-10 ± 7.417e-11 mol s^-1 g^-1
Mus musculus: uridine phosphorylase (EC 2.4.2.3), Upp2 (Q8CGR7). Source: Differences in activities and substrate specificity of human and murine pyrimidine nucleoside phosphorylases: implications for chemotherapy with 5-fluoropyrimidines (PMID 8339277).
  - 5-Fluorouridine + Phosphate => D-Ribose 1-phosphate + 5-FU; tissue liver; rate law Michaelis-Menten; pH 8, 37 °C; Vmax 5.283e-10 ± 1.533e-11 mol s^-1 g^-1, concentration(5-Fluorouridine) 1e-05 to 0.001 M, Vmax/Km(5-Fluorouridine) 2.9e-06 l g^-1 s^-1, Km(5-Fluorouridine) 0.000206 ± 2.1e-05 M
Mus musculus: thymidine phosphorylase (EC 2.4.2.4), Tymp (Q99N42). Source: Differences in activities and substrate specificity of human and murine pyrimidine nucleoside phosphorylases: implications for chemotherapy with 5-fluoropyrimidines (PMID 8339277).
  - 5-Fluorouridine + Phosphate => D-Ribose 1-phosphate + 5-FU; tissue liver; rate law Michaelis-Menten; pH 8, 37 °C; concentration(5-Fluorouridine) 3e-05 to 0.0005 M, Vmax/Km(5-Fluorouridine) 4.333e-07 l g^-1 s^-1, Km(5-Fluorouridine) 0.000632 ± 8.4e-05 M, Vmax 2.767e-10 ± 2.383e-11 mol s^-1 g^-1